10-deacetyl-1-deoxybaccatin III,[reduced NADPH---hemoprotein reductase]:oxygen oxidoreductase (1beta-hydroxylating)
KEGG reaction R13494

Equation
10-Deacetyl-1-deoxybaccatin III + [Reduced NADPH---hemoprotein reductase] + Oxygen <=> 10-Deacetylbaccatin III + [Oxidized NADPH---hemoprotein reductase] + H2O

Compounds
* H2O (C00001, H2O)
* Oxygen (C00007, O2)
* [Reduced NADPH---hemoprotein reductase] (C03024)
* [Oxidized NADPH---hemoprotein reductase] (C03161)
* 10-Deacetylbaccatin III (C11700, C29H36O10)
* 10-Deacetyl-1-deoxybaccatin III (C23034, C29H36O9)

Pathways
* Diterpenoid biosynthesis (map00904)
* Metabolic pathways (map01100)
* Biosynthesis of secondary metabolites (map01110)

Enzymes
* taxoid 1beta-hydroxylase (EC 1.14.14.192)
